SLK (Homo sapiens): relations recorded in PhosphoSitePlus

SLK controls phosphorylation of EZR [PMID 10893267, 10970850, 11146558, 14504278, 14993232, 15197272 and 49 more]; MSN [PMID 9516463, 10480873, 11146558, 14504278, 15634677, 15676024 and 25 more]; RDX [PMID 11146558, 14504278, 15676024, 17447891, 19255442, 19395553 and 14 more].
SLK has its phosphorylation controlled by PRKACA [PMID 18669648, 18691976, 19276368, 19369195, 19651622, 19690332 and 24 more].